MNXR97142: diaminopimelate dehydrogenase

Reaction: 2 H(+) + (S)-2,3,4,5-tetrahydrodipicolinate + NH4(+) + NADPH = meso-2,6-diaminopimelate + NADP(+)
Mass and charge balanced.
Compounds:
- H(+) (MNXM1; mnx:PROTON), H, charge 1, SMILES [H+]
- (S)-2,3,4,5-tetrahydrodipicolinate (MNXM480; chebi:16845), C7H7NO4, charge -2, SMILES O=C([O-])C1=N[C@H](C(=O)[O-])CCC1
- NH4(+) (MNXM729302; chebi:28938), H4N, charge 1, SMILES [H][N+]([H])([H])[H]
- NADPH (MNXM738702; chebi:57783), C21H26N7O17P3, charge -4, SMILES NC(=O)C1=CN([C@@H]2O[C@H](COP(=O)([O-])OP(=O)([O-])OC[C@H]3O[C@@H](N4C=NC5=C4N=CN=C5N)[C@H](OP(=O)([O-])[O-])[C@@H]3O)[C@@H](O)[C@H]2O)C=CC1
- meso-2,6-diaminopimelate (MNXM529; chebi:57791), C7H14N2O4, charge 0, SMILES [NH3+][C@H](CCC[C@H]([NH3+])C(=O)[O-])C(=O)[O-]
- NADP(+) (MNXM5; chebi:58349), C21H25N7O17P3, charge -3, SMILES NC(=O)C1=CC=C[N+]([C@@H]2O[C@H](COP(=O)([O-])OP(=O)([O-])OC[C@H]3O[C@@H](N4C=NC5=C4N=CN=C5N)[C@H](OP(=O)([O-])[O-])[C@@H]3O)[C@@H](O)[C@H]2O)=C1

The same reaction in each source database:
- BiGG DAPDH: Meso-2,6-Diaminoheptanedioate + Nicotinamide adenine dinucleotide phosphate = 2 H+ + Nicotinamide adenine dinucleotide phosphate - reduced + Ammonium + 2,3,4,5-Tetrahydrodipicolinate
- MetaCyc RXN-14246: meso-diaminopimelate + NADP+ = (S)-2,3,4,5-tetrahydrodipicolinate + ammonium + NADPH + 2 H+
- Rhea 32255: meso-2,6-diaminopimelate + NADP(+) = (S)-2,3,4,5-tetrahydrodipicolinate + NH4(+) + NADPH + 2 H(+)
- ModelSEED rxn10484 (diaminopimelate dehydrogenase; DAPDH): NADPH + NH3 + 2 H+ + tetrahydrodipicolinate = NADP + meso-2,6-Diaminopimelate
- ModelSEED rxn42255: NADP + meso-2,6-Diaminopimelate = NADPH + 2 H+ + tetrahydrodipicolinate + NH4+
- VMH DAPDH: Nicotinamide adenine dinucleotide phosphate - reduced + 2 h + Ammonium + 2,3,4,5-Tetrahydrodipicolinate => Nicotinamide adenine dinucleotide phosphate + meso-2,6-Diaminoheptanedioate
